A mathematical model (Homo sapiens)

Compartments: cell (size 1) GO:0005622

Species
- P27:cyclin A:Cdk2: symbol CA; initial 0.0356927; UniProt P46527 CDKN1B; UniProt P24941 CDK2; InterPro IPR015453
- P27:cyclin D:Cdk2: symbol CD; initial 0.010976; UniProt P46527 CDKN1B; UniProt P24941 CDK2; InterPro IPR015451
- Cdc20: symbol CDc20; initial 0.00220177; UniProt P26309 CDC20
- inactive Cdc20: symbol CDc20T; initial 2.36733; UniProt P26309 CDC20
- Cdh1: symbol CDh1; initial 0.000653278; UniProt P12830 CDH1
- P27:cyclin E:Cdk2: symbol CE; initial 0.000542587; UniProt P46527 CDKN1B; UniProt P24864 CCNE1; UniProt P24941 CDK2
- cyclin A:Cdk2: symbol CYCA; initial 1.4094; UniProt P24941 CDK2; InterPro IPR015453
- cyclin B:Cdk2: symbol CYCB; initial 2.72898; UniProt P24941 CDK2; InterPro IPR015454
- cyclin D:Cdk2: symbol CYCD; initial 0.43929; UniProt P24941 CDK2; InterPro IPR015451
- cyclin E:Cdk2: symbol CYCE; initial 0.0229112; UniProt P24864 CCNE1; UniProt P24941 CDK2
- delayed-response genes: symbol DRG; initial 0.900533
- early-response genes: symbol ERG; initial 0.0121809
- general machinery for protein synthesis: symbol GM; initial 1.35565
- phosphorylated intermediary enzyme: symbol IEP; initial 0.154655; GO:0005680
- mass: symbol MASS; initial 1.68776; GO:0016049
- P27: initial 0.00922806; UniProt P46527 CDKN1B
- PPX: initial 1; UniProt P38698 PPX1
- hypophosphorylated Rb: symbol var1; initial 9.97574; UniProt P06400 RB1
- E2F: symbol var2; initial 0.989986; UniProt Q01094 E2F1
- phosphorylated E2F: symbol var3; initial 3.98594; UniProt Q01094 E2F1
- retinoblastoma protein (Rb): symbol var4; initial 0.000190871; UniProt P06400 RB1
- E2F:Rb: symbol var5; initial 0.00478911; UniProt Q01094 E2F1; UniProt P06400 RB1
- phosphorylated E2F:Rb: symbol var6; initial 0.0192822; UniProt Q01094 E2F1; UniProt P06400 RB1

Reactions
1. v1: early-response genes => (nothing)
   rate = k16 * ERG
   with k16 = 0.25 per hour
2. v10: P27:cyclin A:Cdk2 <=> P27
   modifier: Cdc20 (raises the rate)
   rate = K30 * CA * CDc20
3. v11: P27:cyclin E:Cdk2 <=> cyclin E:Cdk2 + P27
   rate = K25R * CE
4. v12: P27:cyclin A:Cdk2 <=> cyclin A:Cdk2 + P27
   rate = K25R * CA
5. v13: P27:cyclin E:Cdk2 <=> P27
   modifiers: cyclin B:Cdk2 (raises the rate), cyclin A:Cdk2 (raises the rate), cyclin E:Cdk2 (lowers the rate)
   rate = V8 * CE
6. v14: cyclin E:Cdk2 => (nothing)
   modifiers: cyclin B:Cdk2 (raises the rate), cyclin A:Cdk2 (raises the rate), P27:cyclin E:Cdk2 (lowers the rate)
   rate = V8 * CYCE
7. v15: P27 => (nothing)
   modifiers: cyclin A:Cdk2 (raises the rate), cyclin B:Cdk2 (raises the rate), cyclin E:Cdk2 (raises the rate)
   rate = V6 * P27
8. v16: P27:cyclin E:Cdk2 <=> cyclin E:Cdk2
   modifiers: cyclin A:Cdk2 (raises the rate), cyclin B:Cdk2 (raises the rate)
   rate = V6 * CE
9. v17: P27:cyclin D:Cdk2 <=> cyclin D:Cdk2
   modifiers: cyclin A:Cdk2 (raises the rate), cyclin B:Cdk2 (raises the rate), cyclin E:Cdk2 (raises the rate)
   rate = V6 * CD
10. v18: P27:cyclin A:Cdk2 <=> cyclin A:Cdk2
   modifiers: cyclin B:Cdk2 (raises the rate), cyclin E:Cdk2 (raises the rate)
   rate = V6 * CA
11. v19: cyclin B:Cdk2 => (nothing)
   modifiers: Cdc20 (raises the rate), Cdh1 (raises the rate)
   rate = V2 * CYCB
12. v2: delayed-response genes => (nothing)
   rate = k18 * DRG
   with k18 = 10 per hour
13. v20: (nothing) => Cdh1
   modifier: Cdc20 (raises the rate)
   rate = (K3a + K3 * CDc20) * (1 - CDh1) / (1 + J3 - CDh1)
   with J3 = 0.01, K3 = 140 per hour, K3a = 7.5 per hour
14. v21: Cdh1 => (nothing)
   modifiers: cyclin A:Cdk2 (raises the rate), cyclin B:Cdk2 (raises the rate), cyclin E:Cdk2
   rate = V4 * CDh1 / (J4 + CDh1)
   with J4 = 0.01
15. v22: PPX => (nothing)
   rate = K34 * PPX
   with K34 = 0.05 per hour
16. v23: (nothing) => phosphorylated intermediary enzyme
   modifier: cyclin B:Cdk2 (raises the rate)
   rate = K31 * CYCB * (1 - IEP) / (1 + J31 - IEP)
   with J31 = 0.01, K31 = 0.7 per hour
17. v24: phosphorylated intermediary enzyme => (nothing)
   modifier: PPX (raises the rate)
   rate = K32 * IEP * PPX / (J32 + IEP)
   with J32 = 0.01, K32 = 1.8 per hour
18. v25: inactive Cdc20 => (nothing)
   rate = K12 * CDc20T
19. v26: (nothing) => Cdc20
   modifiers: inactive Cdc20 (raises the rate), phosphorylated intermediary enzyme (raises the rate)
   rate = K13 * (-CDc20 + CDc20T) * IEP / (J13 - CDc20 + CDc20T)
   with J13 = 0.005, K13 = 5 per hour
20. v27: Cdc20 => (nothing)
   rate = K14 * CDc20 / (J14 + CDc20)
   with J14 = 0.005, K14 = 2.5 per hour
21. v28: Cdc20 => (nothing)
   rate = K12 * CDc20
22. v29: E2F:Rb <=> hypophosphorylated Rb + E2F
   modifiers: cyclin A:Cdk2 (raises the rate), cyclin B:Cdk2 (raises the rate), P27:cyclin D:Cdk2 (raises the rate), cyclin D:Cdk2 (raises the rate), cyclin E:Cdk2 (raises the rate)
   rate = K20 * (LA * CYCA + LB * CYCB + LD * (CD + CYCD) + LE * CYCE) * var5
23. v3: P27:cyclin D:Cdk2 <=> P27
   rate = K10 * CD
24. v30: phosphorylated E2F:Rb <=> hypophosphorylated Rb + phosphorylated E2F
   modifiers: cyclin A:Cdk2 (raises the rate), cyclin B:Cdk2 (raises the rate), P27:cyclin D:Cdk2 (raises the rate), cyclin D:Cdk2 (raises the rate), cyclin E:Cdk2 (raises the rate)
   rate = K20 * (LA * CYCA + LB * CYCB + LD * (CD + CYCD) + LE * CYCE) * var6
25. v31: (nothing) => general machinery for protein synthesis
   modifier: mass (raises the rate)
   rate = K27 * MASS * r31switch
   with K27 = 0.2 per hour
26. v32: general machinery for protein synthesis => (nothing)
   rate = K28 * GM
   with K28 = 0.2 per hour
27. v33: (nothing) => mass
   modifier: general machinery for protein synthesis (raises the rate)
   rate = eps * MU * GM
   with MU = 0.061 per hour
28. v34: (nothing) => early-response genes
   modifier: delayed-response genes (lowers the rate)
   rate = eps * k15 / (1 + DRG^2 / J15^2)
   with J15 = 0.1, k15 = 0.25 per hour
29. v35: (nothing) => inactive Cdc20
   modifier: cyclin B:Cdk2 (raises the rate)
   rate = eps * (K11a + K11 * CYCB)
   with K11 = 1.5 per hour, K11a = 0 per hour
30. v36: (nothing) => cyclin A:Cdk2
   modifiers: mass (raises the rate), E2F (raises the rate)
   rate = eps * K29 * MASS * var2
   with K29 = 0.05 per hour
31. v37: (nothing) => PPX
   rate = eps * K33
   with K33 = 0.05 per hour
32. v38: (nothing) => cyclin E:Cdk2
   modifier: E2F (raises the rate)
   rate = eps * (K7a + K7 * var2)
   with K7 = 0.6 per hour, K7a = 0 per hour
33. v39: (nothing) => cyclin D:Cdk2
   modifier: delayed-response genes (raises the rate)
   rate = eps * K9 * DRG
   with K9 = 2.5 per hour
34. v4: cyclin D:Cdk2 => (nothing)
   rate = K10 * CYCD
35. v40: (nothing) => P27
   rate = eps * K5
   with K5 = 20 per hour
36. v41: (nothing) => delayed-response genes
   modifier: early-response genes (raises the rate)
   rate = eps * (k17 * DRG^2 / (J17^2 * (1 + DRG^2 / J17^2)) + k17a * ERG)
   with J17 = 0.3, k17 = 10 per hour, k17a = 0.35 per hour
37. v42: (nothing) => cyclin B:Cdk2
   rate = eps * (K1a + K1 * CYCB^2 / (J1^2 * (1 + CYCB^2 / J1^2)))
   with J1 = 0.1, K1 = 0.6 per hour, K1a = 0.1 per hour
38. v43: retinoblastoma protein (Rb) <=> hypophosphorylated Rb
   modifiers: cyclin A:Cdk2 (raises the rate), cyclin B:Cdk2 (raises the rate), P27:cyclin D:Cdk2 (raises the rate), cyclin D:Cdk2 (raises the rate), cyclin E:Cdk2 (raises the rate)
   rate = K20 * (LA * CYCA + LB * CYCB + LD * (CD + CYCD) + LE * CYCE) * var4
39. v44: hypophosphorylated Rb <=> retinoblastoma protein (Rb)
   modifiers: cyclin B:Cdk2 (lowers the rate), cyclin A:Cdk2 (lowers the rate), cyclin E:Cdk2 (lowers the rate)
   rate = (K19 * PP1A + K19a * (PP1T - PP1A)) * var1
   with K19 = 20 per hour, K19a = 0 per hour
40. v45: E2F:Rb <=> E2F + retinoblastoma protein (Rb)
   rate = K26R * var5
41. v46: E2F <=> phosphorylated E2F
   modifiers: cyclin A:Cdk2 (raises the rate), cyclin B:Cdk2 (raises the rate)
   rate = (K23a + K23 * (CYCA + CYCB)) * var2
42. v47: phosphorylated E2F <=> E2F
   rate = K22 * var3
43. v48: E2F + retinoblastoma protein (Rb) <=> E2F:Rb
   rate = K26 * var2 * var4
44. v49: phosphorylated E2F:Rb <=> phosphorylated E2F + retinoblastoma protein (Rb)
   rate = K26R * var6
45. v5: cyclin E:Cdk2 + P27 <=> P27:cyclin E:Cdk2
   rate = K25 * CYCE * P27
46. v50: phosphorylated E2F + retinoblastoma protein (Rb) <=> phosphorylated E2F:Rb
   rate = K26 * var3 * var4
47. v51: phosphorylated E2F:Rb <=> E2F:Rb
   rate = K22 * var6
48. v52: E2F:Rb <=> phosphorylated E2F:Rb
   modifiers: cyclin A:Cdk2 (raises the rate), cyclin B:Cdk2 (raises the rate)
   rate = (K23a + K23 * (CYCA + CYCB)) * var5
49. v6: cyclin A:Cdk2 + P27 <=> P27:cyclin A:Cdk2
   rate = K25 * CYCA * P27
50. v7: cyclin D:Cdk2 + P27 <=> P27:cyclin D:Cdk2
   rate = k24 * CYCD * P27
   with k24 = 1000 per hour
51. v8: P27:cyclin D:Cdk2 <=> cyclin D:Cdk2 + P27
   rate = k24r * CD
   with k24r = 10 per hour
52. v9: cyclin A:Cdk2 => (nothing)
   modifier: Cdc20 (raises the rate)
   rate = K30 * CDc20 * CYCA

Rules and equations
- PP1A = PP1T / (1 + K21 * (FB * CYCB + FE * (CYCA + CYCE)))
- CYCET = CE + CYCE
- V2 = K2aa * CDc20 + K2a * (1 - CDh1) + K2 * CDh1
- V4 = K4 * (GA * CYCA + GB * CYCB + GE * CYCE)
- V6 = K6a + K6 * (HA * CYCA + HB * CYCB + HE * CYCE)
- V8 = K8a + K8 * (YB * CYCB + YE * (CYCA + CYCE)) / (CYCET + J8)
- CYCDT = CD + CYCD
- CYCAT = CA + CYCA
- P27T = CA + CD + CE + P27

Parameters
E2FT = 5; FB = 2; FE = 25; Flag = 1; GA = 0.3; GB = 1; GE = 0; HA = 0.5; HB = 1; HE = 0.5; J8 = 0.1; K10 = 5 per hour
K12 = 1.5 per hour; K2 = 20 per hour; K20 = 10 per hour; K21 = 1; K22 = 1 per hour; K23 = 1 per hour; K23a = 0.005 per hour; K25 = 1000 per hour; K25R = 10 per hour; K26 = 10000 per hour; K26R = 200 per hour; K2a = 0.05 per hour
K2aa = 1 per hour; K30 = 20 per hour; K4 = 40 per hour; K6 = 100 per hour; K6a = 10 per hour; K8 = 2 per hour; K8a = 0.1 per hour; LA = 3; LB = 5; LD = 3.3; LE = 5; PP1T = 1
RBT = 10; YB = 0.05; YE = 1; eps = 1; r31switch = 1

Events
- divisionEvent: when CDh1 > 0.2 and Flag = 1, set GM = 0.5 * GM, MASS = 0.5 * MASS, Flag = 2
- r31Ifpart2: when (var4 + var5 + var6) * (var1 + var4 + var5 + var6)^(-1) < 0.8, set r31switch = 1
- checkEvent: when CDh1 < 0.2 and Flag = 2, set Flag = 1
- r31Ifpart1: when (var4 + var5 + var6) * (var1 + var4 + var5 + var6)^(-1) > 0.8, set r31switch = 0

This is conradie (SBML model, repository ICB-DCM/solverstudy).

Organism: Homo sapiens